# Glycerol-3-phosphate O-acyltransferase 1 (GPT1, YBL011W, UniProt P32784); also called G-3-P acyltransferase 1, Dihydroxyacetone phosphate acyltransferase 1, DHAP-AT 1, Glycerol-3-phosphate / dihydroxyacetone phosphate acyltransferase 1

Organism: Saccharomyces cerevisiae S288C
EC: 2.3.1.15, 2.3.1.42
Location: Membrane; Multi-pass membrane protein (Probable)
General function: Involved in acyltransferase activity
Specific function: G-3-P/dihydroxyacetone phosphate dual substrate-specific sn-1 acyltransferase

## Reactions
Glycerol 3-phosphate + oleoyl-CoA => Coenzyme A + 1-oleyl-2-lyso-phosphatidate
Glycerone phosphate + oleoyl-CoA => Coenzyme A + 1-oleoyl-2-lyso-glycerone phosphate
Glycerol 3-phosphate + hexadec-2-enoyl-CoA => Coenzyme A + PA(16:0/0:0)
Glycerone phosphate + Palmityl-CoA <=> Coenzyme A + 1-palmitoylglycerone 3-phosphate
acyl-CoA + Dihydroxyacetone phosphate <=> Coenzyme A + Dihydroxyacetone phosphate acyl ester
acyl-CoA + Glycerol 3-phosphate <=> PA(18:1(9Z)/0:0) + Coenzyme A + hydron

## Pathways
Cardiolipin Biosynthesis (PW002431); Cardiolipin Biosynthesis CL(10:0/10:0/10:0/28:0) (PW003484); Cardiolipin Biosynthesis CL(10:0/10:0/10:0/30:0) (PW003501); Cardiolipin Biosynthesis CL(10:0/10:0/12:0/26:0) (PW003502); Cardiolipin Biosynthesis CL(10:0/10:0/12:0/28:0) (PW003503); Glycerophospholipid metabolism (ec00564)

## Metabolites
Coenzyme A; Glycerol 3-phosphate; 1-palmitoylglycerone 3-phosphate; Dihydroxyacetone phosphate acyl ester; Palmityl-CoA; Dihydroxyacetone phosphate; hexadec-2-enoyl-CoA; palmitoyl-CoA; oleoyl-CoA; hydron; PA(16:0/0:0); Glycerone phosphate; 1-oleyl-2-lyso-phosphatidate; 1-oleoyl-2-lyso-glycerone phosphate

## Gene Ontology
Function: transferase activity, transferring acyl groups other than amino-acyl groups; acyltransferase activity; catalytic activity; transferase activity; transferase activity, transferring acyl groups
Process: metabolic process

## References
PMID 7608137, PMID 11544256, PMID 1332308, PMID 7813418, PMID 1441753, PMID 14562106, PMID 18407956